ANKRD44-IT1 (Homo sapiens): relations recorded in Comparative Toxicogenomics Database

ANKRD44-IT1 is affected by propofol [PMID 35238236].